Schiff base
Organism: Homo sapiens
Source: UniProt keyword, keyword

Members (12):
1. ALDOA, ALDOB, ALDOC, AMD1, CISD1, DERA, HOGA1, NPL, POLH, POLI, POLK, TALDO1